MNXR196411: geranyl-diphosphate:flaviolin 3-linalyltransferase

Reaction: (2E)-geranyl diphosphate (MNXM100) + flaviolin (MNXM1372540) = diphosphate (MNXM11) + 3-linalylflaviolin (MNXM146351)
Mass and charge balanced.
Compounds:
- (2E)-geranyl diphosphate (MNXM100; chebi:58057), C10H17O7P2, charge -3, SMILES CC(C)=CCC/C(C)=C/COP(=O)([O-])OP(=O)([O-])[O-]
- flaviolin (MNXM1372540; chebi:58696), C10H5O5, charge -1, SMILES O=C1C=C([O-])C(=O)C2=C1C(O)=CC(O)=C2
- diphosphate (MNXM11; chebi:33019), HO7P2, charge -3, SMILES [H]OP(=O)([O-])OP(=O)([O-])[O-]
- 3-linalylflaviolin (MNXM146351; chebi:78347), C20H21O5, charge -1, SMILES C=CC(C)(CCC=C(C)C)C1=C([O-])C(=O)C2=C(C1=O)C(O)=CC(O)=C2
EC numbers: 2.5.1.123 (flaviolin linalyltransferase)

The same reaction in each source database:
- KEGG R10969 (geranyl-diphosphate:flaviolin 3-linalyltransferase): Geranyl diphosphate + Flaviolin <=> 3-Linalylflaviolin + Diphosphate
- MetaCyc RXN-15421: geranyl diphosphate + flaviolin + H+ = 3-linalylflaviolin + diphosphate
- Rhea 17449: flaviolin + (2E)-geranyl diphosphate = 3-linalylflaviolin + diphosphate
